Organism: Finegoldia magna (strain ATCC 29328 / DSM 20472 / WAL 2508) (Peptostreptococcus magnus)

Member: Phosphomethylpyrimidine synthase, gene thiC (FMG_1428), UniProt B0S3A6, EC 4.1.99.17
  5-amino-1-(5-phospho-beta-D-ribosyl)imidazole + S-adenosyl-L-methionine = 4-amino-2-methyl-5-(phosphooxymethyl)pyrimidine + CO + 5'-deoxyadenosine + formate + L-methionine + 3 H(+) [RHEA:24840]
  Cofactors: [4Fe-4S] cluster
  Evidence for the pathway: by sequence model
Member: Probable tRNA sulfurtransferase, gene thiI (FMG_0559), UniProt B0RZV0, EC 2.8.1.4
  [ThiI sulfur-carrier protein]-S-sulfanyl-L-cysteine + a uridine in tRNA + 2 reduced [2Fe-2S]-[ferredoxin] + ATP + H(+) = [ThiI sulfur-carrier protein]-L-cysteine + a 4-thiouridine in tRNA + 2 oxidized [2Fe-2S]-[ferredoxin] + AMP + diphosphate [RHEA:24176]
  [ThiS sulfur-carrier protein]-C-terminal Gly-Gly-AMP + S-sulfanyl-L-cysteinyl-[cysteine desulfurase] + AH2 = [ThiS sulfur-carrier protein]-C-terminal-Gly-aminoethanethioate + L-cysteinyl-[cysteine desulfurase] + A + AMP + 2 H(+) [RHEA:43340]
  Location: Cytoplasm
  Evidence for the pathway: by sequence model

Sub-pathway: 4-methyl-5-(2-phosphoethyl)-thiazole from 5-(2-hydroxyethyl)-4-methylthiazole
Step 1 of 1: Hydroxyethylthiazole kinase, gene thiM (FMG_0377), UniProt B0S0L6, EC 2.7.1.50
  5-(2-hydroxyethyl)-4-methylthiazole + ATP = 4-methyl-5-(2-phosphooxyethyl)-thiazole + ADP + H(+) [RHEA:24212]
  Cofactors: Mg(2+)
  Function: Catalyzes the phosphorylation of the hydroxyl group of 4-methyl-5-beta-hydroxyethylthiazole (THZ).
  Evidence for the pathway: by sequence model

Pathway: thiamine diphosphate biosynthesis (cofactor biosynthesis) in Finegoldia magna (strain ATCC 29328 / DSM 20472 / WAL 2508) (Peptostreptococcus magnus).
